Schematic representing the suspected roles of and molecular pathways involving MeCP2 in prostate-cancer progression
The Epigenetic Reader Methyl-CpG-Binding Protein 2 (MeCP2) Is an Emerging Oncogene in Cancer Biology. Kazem Nejati-Koshki, et al. Cancers (Basel). 2023 May;15(10). PMC10216337, F6

Schematic representing the suspected roles of and molecular pathways involving MeCP2 in prostate-cancer progression. The suppression of the KAI1 metastasis suppressor gene due to alterations in methylation patterns at the KAI1 CpG-methylation sites within the promoter region allows for the binding of MeCP2 and subsequent reduction of KAI1 in prostate cancer cells [132]. Hypermethylation of the TIMP-2 promoter facilitates the binding of MeCP2 to affect TIMP-2 expression at the invasive and metastatic stages of prostate-cancer progression [133]. Transcriptional repression of GADD45α by the binding of MeCP2 to four aberrantly methylated CpG sites upstream of the proximal promoter region results in the silencing of GADD45α. Downregulation of MeCP2 or administration of DNMT inhibitors to increase expression of GADD45α may result in increased sensitivity to docetaxel chemotherapy [134]. Inhibition of TRIM24 may be achieved by the binding of miR-137 to the TRIM24 3′-UTR promoter region. However, inhibition of miR-137 by MeCP2 reduces miR-137 expression via increased miR-137 promoter methylation [135]. Illustration is generated using BioRender.com

Possible Homo sapiens genes, matched automatically to the figure's text: MECP2, TIMP2, TRIM24, GADD45A
